# amygdalin beta-glucosidase
KEGG ortholog K13031
Symbol: AH
EC: 3.2.1.117

## Reactions catalysed
Prunasin + D-Glucose <=> Amygdalin + H2O (R02985)

## Pathways
Cyanoamino acid metabolism (map00460)
Metabolic pathways (map01100)
Biosynthesis of secondary metabolites (map01110)

## Functional classification
Enzymes > 3. Hydrolases > 3.2  Glycosylases > 3.2.1  Glycosidases, i.e. enzymes that hydrolyse O- and S-glycosyl compounds > 3.2.1.117  amygdalin beta-glucosidase

## Cross-references
GO: 0047668
CAZy: GH1

## References
Zhou J et al. Investigation of the microheterogeneity and aglycone specificity-conferring residues of black cherry prunasin hydrolases. Plant Physiol 129:1252-64 (2002) doi:10.1104/pp.010863
